ADAM23 (ADAM metallopeptidase domain 23)
Signalling relations curated in SPIKE. Organism: Homo sapiens.

- Interacts with: PRNP (IP) [PMID 16713569]; YWHAZ (Y2H) [PMID 12589811]